# SH3GLB1
Organism: Homo sapiens

Complexes listed under this subunit:
- SH3GLB1 x44 [PDB; PDB:6upn, PDB:6up6, PDB:9g2w, PDB:9g2r, PDB:9g2u]
- HT_DM_Cluster366: PAIP2, SH3GLB2, PAIP2B, SH3GLB1 [Compleat; PMID 22036573]